# CHUK (component of inhibitor of nuclear factor kappa B kinase complex)

Organism: Homo sapiens
Source: iPTMnet

Substrates (phosphorylation sites) (20):
- AMBRA1 (autophagy and beclin 1 regulator 1): S1043 (SIGNOR); PMID 30217973
- CCND1 (cyclin D1): T286 (SIGNOR); PMID 16103118
- CREBBP (CREB binding lysine acetyltransferase): S1382 (neXtProt); S1386 (neXtProt); S1382 (SIGNOR); S1386 (SIGNOR); PMID 17434128
- CYLD (CYLD lysine 63 deubiquitinase): S418 (SIGNOR); S422 (SIGNOR); S432 (SIGNOR); S436 (SIGNOR); S439 (SIGNOR); S441 (SIGNOR); S444 (SIGNOR); PMID 24614225
- E2F1 (E2F transcription factor 1): S403 (neXtProt); PMID 23796898
- FOXA2 (forkhead box A2): S107 (neXtProt); S111 (neXtProt); S107 (SIGNOR); S111 (SIGNOR); PMID 22196886
- FOXO3 (forkhead box O3): S644 (SIGNOR); PMID 15084260
- IKBKB (inhibitor of nuclear factor kappa B kinase subunit beta): S177 (HPRD); S181 (HPRD); PMID 10022904, 10195894, 10779355, 9689078
- IKBKE (inhibitor of nuclear factor kappa B kinase subunit epsilon): S172 (neXtProt); PMID 21138416
- LRRK2 (leucine rich repeat kinase 2): S910 (neXtProt); S935 (neXtProt); PMID 22723946
- MAP3K14 (mitogen-activated protein kinase kinase kinase 14): T559 (SIGNOR); PMID 20501937
- NCOA3 (nuclear receptor coactivator 3): S857 (HPRD); S857 (SIGNOR); PMID 15383283, 16135815, 16964243, 18669648, 19413330, 19651622, 20068231, 15302935, 22505454
- NCOR2 (nuclear receptor corepressor 2): S2407 (SIGNOR); PMID 15494311
- NFKB1 (nuclear factor kappa B subunit 1): S922 (HPRD); S924 (HPRD); S928 (HPRD); S933 (HPRD); T932 (HPRD); S927 (neXtProt); S923 (SIGNOR); S927 (SIGNOR); S932 (SIGNOR); T931 (SIGNOR); PMID 10469655, 11158290, 11976329, 10022904
- NFKBIA (NFKB inhibitor alpha): S32 (neXtProt); S36 (neXtProt); S32 (RLIMS-P); S36 (RLIMS-P); S32 (SIGNOR); S36 (SIGNOR); PMID 9346484, 10527519, 9244310, 9346241
- NFKBIB (NFKB inhibitor beta): S19 (HPRD); S23 (HPRD); PMID 8657102, 9689078
- PIAS1 (protein inhibitor of activated STAT 1): S90 (HPRD); PMID 17540171
- RELA (RELA proto-oncogene, NF-kB subunit): S536 (HPRD); S536 (RLIMS-P); S536 (SIGNOR); PMID 12842894, 16382138, 10521409, 15489227, 15611276
- TAX1BP1 (Tax1 binding protein 1): S593 (neXtProt); S666 (neXtProt); PMID 21765415
- TRAF4 (TNF receptor associated factor 4): S426 (neXtProt); S426 (SIGNOR); PMID 22547678
